Relations of Homo sapiens SLC25A36P1 in Comparative Toxicogenomics Database, through Pathway Commons

SLC25A36P1 is affected by aristolochic acid A [PMID 33212167].